Reaction: H(+) [side 1] + 3beta,16alpha-dihydroxy-androst-5-en-17-one [side 2] + ADP [side 1] + phosphate [side 1] = 3beta,16alpha-dihydroxy-androst-5-en-17-one [side 1] + ATP [side 1] + H2O [side 1]
Mass and charge balanced. Transport between compartments.
Compounds:
- H(+) (MNXM1; mnx:PROTON), H, charge 1, SMILES [H+]
- 3beta,16alpha-dihydroxy-androst-5-en-17-one (MNXM2595; chebi:27771), C19H28O3, charge 0, SMILES C[C@]12CC[C@H](O)CC1=CC[C@@H]1[C@@H]2CC[C@]2(C)C(=O)[C@H](O)C[C@@H]12
- ADP (MNXM40333; chebi:456216), C10H12N5O10P2, charge -3, SMILES NC1=NC=NC2=C1N=CN2[C@@H]1O[C@H](COP(=O)([O-])OP(=O)([O-])[O-])[C@@H](O)[C@H]1O
- phosphate (MNXM9; chebi:43474), HO4P, charge -2, SMILES [H]OP(=O)([O-])[O-]
- ATP (MNXM3; chebi:30616), C10H12N5O13P3, charge -4, SMILES NC1=NC=NC2=C1N=CN2[C@@H]1O[C@H](COP(=O)([O-])OP(=O)([O-])OP(=O)([O-])[O-])[C@@H](O)[C@H]1O
- H2O (WATER; mnx:WATER), H2O, charge 0, SMILES [H]O[H]

The same reaction in each source database:
- BiGG: ADP C10H12N5O10P2 [cytosol] + H+ [cytosol] + Phosphate [cytosol] + 16alpha-hydroxydehydroepiandrosterone [extracellular] = ATP C10H12N5O13P3 [cytosol] + H2O H2O [cytosol] + 16alpha-hydroxydehydroepiandrosterone [cytosol]
- VMH: Water [cytosol] + ATP [cytosol] + 16alpha-hydroxydehydroepiandrosterone [cytosol] => h [cytosol] + ADP [cytosol] + hydrogenphosphate [cytosol] + 16alpha-hydroxydehydroepiandrosterone [extracellular]

Names: Transport of 16Alpha-Hydroxydehydroepiandrosterone, Extracellular

Source identifiers: BiGG EANDRSTRNte, VMH EANDRSTRNte
MetaNetX MNXR156037
